Pathway figure: Synergistic anti-oxidative/anti-inflammatory treatment for acute lung injury with selenium based chlorogenic acid nanoparticles through modulating Mapk8ip1/MAPK and Itga2b/PI3k-AKT axis
Paper: Synergistic anti-oxidative/anti-inflammatory treatment for acute lung injury with selenium based chlorogenic acid nanoparticles through modulating Mapk8ip1/MAPK and Itga2b/PI3k-AKT axis. Huizhen Xing, et al. J Nanobiotechnology. 2025;23(NA). PMC11756189, S1
Possible Homo sapiens genes, matched automatically to the figure's text: TCFL5, ALB, NPS, NOS2, ISYNA1, IL1A, IL1B, MAPK8IP1, IL6, TNF, IL10

Caption: Schematic illustration of the synthesis pathway of CHSe NPs and its therapeutic mechanism in ALI
